Applications of NPs to reverse the non-immune TME in AOC
A new strategy for the treatment of advanced ovarian cancer: utilizing nanotechnology to regulate the tumor microenvironment. Zixuan Xiong, et al. Front Immunol. 2025;16(NA). PMC11860879, F4

Applications of NPs to reverse the non-immune TME in AOC. NPs destroy tumors by promoting apoptosis, inhibiting proliferation, disrupting HR repair and reversing EMT. (A)(a)(a) miR497/TP-HENPs can promote apoptosis by inhibiting PI3K/AKT/mTOR signaling pathway. Sal-AgNPs and IDEM-DOXO promote AOC cell apoptosis by activating Caspase-3-depended signaling pathways. (b) RGD-CaPO/DOX NPs and R-Se@MEF2D-siRNA induce apoptosis directly via increasing ROS preparation, mitochondrial damage and ER stress. (B) R-Se@MEF2D-siRNA also inhibits cells proliferation by blocking the WNT/β-catenin signaling pathway. (C) MEnZn-CuO NPs decreases the expression of HR repairing markers associated with DNA repair mechanisms. (D) GNPs reverse EMT by inactivates PI3K/AKT signaling pathway and MAPK signaling pathway

Candidate Homo sapiens genes, from OCR of the figure and alias matching: MIR497, NPS, BRCA1, MEF2D
